Compound: Adenosyl cobinamide phosphate
KEGG compound C06509
Also called: Adenosylcobinamide phosphate

[Properties]
- Formula: C58H85CoN16O14P
- Exact mass: 1319.5501
- Mol weight: 1320.30

[Reactions]
- Adenosyl cobinamide + ATP <=> Adenosyl cobinamide phosphate + ADP (R05221, EC 2.7.1.156)
- Adenosyl cobinamide phosphate + GTP <=> Adenosine-GDP-cobinamide + Diphosphate (R05222, EC 2.7.7.62)
- Adenosyl cobyrinate hexaamide + D-1-Aminopropan-2-ol O-phosphate + ATP <=> Adenosyl cobinamide phosphate + ADP + Orthophosphate (R06529, EC 6.3.1.10)
- Adenosyl cobinamide + GTP <=> Adenosyl cobinamide phosphate + GDP (R06558, EC 2.7.1.156)
- Cobamide coenzyme + H2O <=> Adenosyl cobinamide phosphate + alpha-Ribazole (R12857)

[Pathways]
- Porphyrin metabolism (map00860)
- Metabolic pathways (map01100)
- Biosynthesis of cofactors (map01240)

[Modules]
- Cobalamin biosynthesis, cobyrinate a,c-diamide => cobalamin (M00122)

[Cross-references]
- PubChem: 8740
